# hexosaminidase
KEGG ortholog K14459
Symbol: HEX
EC: 3.2.1.52

Reactions catalysed
- G13057 + H2O <=> N-Acetyl-D-glucosamine + G13058 (R09323)

Pathways
- Other glycan degradation (map00511)
- Various types of N-glycan biosynthesis (map00513)
- Metabolic pathways (map01100)

Functional classification
- Enzymes > 3. Hydrolases > 3.2  Glycosylases > 3.2.1  Glycosidases, i.e. enzymes that hydrolyse O- and S-glycosyl compounds > 3.2.1.52  beta-N-acetylhexosaminidase

Genes in model organisms
- Homo sapiens (human): HEXD
- Mus musculus (house mouse): Hexd
- Drosophila melanogaster (fruit fly): CG7985
- Caenorhabditis elegans (nematode): hex-2, hex-3, hex-4, hex-5
- Rattus norvegicus (rat): Hexd
- Danio rerio (zebrafish): zgc:113333, hexd

Cross-references
- GO: 0004563
- CAZy: GH20

References
- Gutternigg M et al. Biosynthesis of truncated N-linked oligosaccharides results from non-orthologous hexosaminidase-mediated mechanisms in nematodes, plants, and insects. J Biol Chem 282:27825-40 (2007) doi:10.1074/jbc.M704235200
